# (Gal)2 (GlcNAc)4 (LFuc)1 (Man)3 (Neu5Ac)1 (Asn)1
KEGG glycan G11954

## Properties
Mass: 2060.9 (Asn)
Composition: (Gal)2 (GlcNAc)4 (LFuc)1 (Man)3 (Neu5Ac)1 (Asn)1

## Cross-references
CCSD
GlyTouCan: G88068QT
JCGGDB: JCGG-STR007764
